Pathway: peptidoglycan biosynthesis
Organism: Burkholderia ambifaria (strain MC40-6)

Class: Cell wall biogenesis

Member: D-alanine--D-alanine ligase, gene ddl (BamMC406_0490), UniProt B1YSS6, EC 6.3.2.4
  2 D-alanine + ATP = D-alanyl-D-alanine + ADP + phosphate + H(+) [RHEA:11224]
  Cofactors: Mg(2+), Mn(2+)
  Location: Cytoplasm
  Evidence for the pathway: by sequence model
Member: Phospho-N-acetylmuramoyl-pentapeptide-transferase, gene mraY (BamMC406_0485), UniProt B1YSS1, EC 2.7.8.13
  UDP-N-acetyl-alpha-D-muramoyl-L-alanyl-gamma-D-glutamyl-meso-2,6-diaminopimeloyl-D-alanyl-D-alanine + di-trans,octa-cis-undecaprenyl phosphate = di-trans,octa-cis-undecaprenyl diphospho-N-acetyl-alpha-D-muramoyl-L-alanyl-D-glutamyl-meso-2,6-diaminopimeloyl-D-alanyl-D-alanine + UMP [RHEA:28386]
  Cofactors: Mg(2+)
  Location: Cell inner membrane; Multi-pass membrane protein
  Function: Catalyzes the initial step of the lipid cycle reactions in the biosynthesis of the cell wall peptidoglycan: transfers peptidoglycan precursor phospho-MurNAc-pentapeptide from UDP-MurNAc-pentapeptide onto the lipid carrier undecaprenyl phosphate, yielding undecaprenyl-pyrophosphoryl-MurNAc-pentapeptide, known as lipid I.
  Evidence for the pathway: by sequence model
Member: Biosynthetic peptidoglycan transglycosylase, gene mtgA (BamMC406_0539), UniProt B1YSX5, EC 2.4.99.28
  [GlcNAc-(1->4)-Mur2Ac(oyl-L-Ala-gamma-D-Glu-L-Lys-D-Ala-D-Ala)](n)-di-trans,octa-cis-undecaprenyl diphosphate + beta-D-GlcNAc-(1->4)-Mur2Ac(oyl-L-Ala-gamma-D-Glu-L-Lys-D-Ala-D-Ala)-di-trans,octa-cis-undecaprenyl diphosphate = [GlcNAc-(1->4)-Mur2Ac(oyl-L-Ala-gamma-D-Glu-L-Lys-D-Ala-D-Ala)](n+1)-di-trans,octa-cis-undecaprenyl diphosphate + di-trans,octa-cis-undecaprenyl diphosphate + H(+) [RHEA:23708]
  Location: Cell inner membrane; Single-pass membrane protein
  Function: Peptidoglycan polymerase that catalyzes glycan chain elongation from lipid-linked precursors.
  Evidence for the pathway: by sequence model
Member: UDP-N-acetylenolpyruvoylglucosamine reductase, gene murB (BamMC406_2473), UniProt B1YVE7, EC 1.3.1.98
  UDP-N-acetyl-alpha-D-muramate + NADP(+) = UDP-N-acetyl-3-O-(1-carboxyvinyl)-alpha-D-glucosamine + NADPH + H(+) [RHEA:12248]
  Cofactors: FAD
  Location: Cytoplasm
  Function: Cell wall formation.
  Evidence for the pathway: by sequence model
Member: UDP-N-acetylmuramate--L-alanine ligase, gene murC (BamMC406_0489), UniProt B1YSS5, EC 6.3.2.8
  UDP-N-acetyl-alpha-D-muramate + L-alanine + ATP = UDP-N-acetyl-alpha-D-muramoyl-L-alanine + ADP + phosphate + H(+) [RHEA:23372]
  Location: Cytoplasm
  Function: Cell wall formation.
  Evidence for the pathway: by sequence model
Member: UDP-N-acetylmuramoylalanine--D-glutamate ligase, gene murD (BamMC406_0486), UniProt B1YSS2, EC 6.3.2.9
  UDP-N-acetyl-alpha-D-muramoyl-L-alanine + D-glutamate + ATP = UDP-N-acetyl-alpha-D-muramoyl-L-alanyl-D-glutamate + ADP + phosphate + H(+) [RHEA:16429]
  Location: Cytoplasm
  Evidence for the pathway: by sequence model
Member: UDP-N-acetylglucosamine--N-acetylmuramyl-(pentapeptide) pyrophosphoryl-undecaprenol N-acetylglucosamine transferase, gene murG (BamMC406_0488), UniProt B1YSS4, EC 2.4.1.227
  di-trans,octa-cis-undecaprenyl diphospho-N-acetyl-alpha-D-muramoyl-L-alanyl-D-glutamyl-meso-2,6-diaminopimeloyl-D-alanyl-D-alanine + UDP-N-acetyl-alpha-D-glucosamine = di-trans,octa-cis-undecaprenyl diphospho-[N-acetyl-alpha-D-glucosaminyl-(1->4)]-N-acetyl-alpha-D-muramoyl-L-alanyl-D-glutamyl-meso-2,6-diaminopimeloyl-D-alanyl-D-alanine + UDP + H(+) [RHEA:31227]
  Location: Cell inner membrane; Peripheral membrane protein; Cytoplasmic side
  Function: Cell wall formation. Catalyzes the transfer of a GlcNAc subunit on undecaprenyl-pyrophosphoryl-MurNAc-pentapeptide (lipid intermediate I) to form undecaprenyl-pyrophosphoryl-MurNAc-(pentapeptide)GlcNAc (lipid intermediate II).
  Evidence for the pathway: by sequence model
